Participants:
- 6alpha-hydroxy-28-norteasterone [6α-hydroxy-28-norteasterone]: CHEBI:188987; formula C27H48O4, charge 0; SMILES CC(C)C[C@@H](O)[C@H](O)[C@@H](C)[C@H]1CC[C@H]2[C@@H]3C[C@H](O)[C@H]4C[C@@H](O)CC[C@]4(C)[C@H]3CC[C@]12C
- reduced [NADPH--hemoprotein reductase]: GENERIC:11964; reactive part FMNH2 (CHEBI:57618)
- O2 [dioxygen]: CHEBI:15379; formula O2, charge 0; SMILES O=O
- 28-norteasterone: CHEBI:188988; formula C27H46O4, charge 0; SMILES CC(C)C[C@@H](O)[C@H](O)[C@@H](C)[C@H]1CC[C@H]2[C@@H]3CC(=O)[C@H]4C[C@@H](O)CC[C@]4(C)[C@H]3CC[C@]12C
- oxidized [NADPH--hemoprotein reductase]: GENERIC:11965; reactive part FMN (CHEBI:58210)
- H(+) [hydron]: CHEBI:15378; formula H, charge 1; SMILES [H+]
- 2 x H2O [water]: CHEBI:15377; formula H2O, charge 0; SMILES O
Reaction SMILES (left to right): [H][C@@]12C[C@H](O)[C@@]3([H])C[C@@H](O)CC[C@]3(C)[C@@]1([H])CC[C@@]1(C)[C@@]2([H])CC[C@]1([H])[C@H](C)[C@@H](O)[C@H](O)CC(C)C.CC1=C(C)C=C2C(=C1)NC1=C(NC(=O)NC1=O)N2C[C@H](O)[C@H](O)[C@H](O)COP(=O)([O-])[O-].O=O>>[H][C@@]12CC(=O)[C@@]3([H])C[C@@H](O)CC[C@]3(C)[C@@]1([H])CC[C@@]1(C)[C@@]2([H])CC[C@]1([H])[C@H](C)[C@@H](O)[C@H](O)CC(C)C.CC1=C(C)C=C2C(=C1)/N=C1/C(=O)[N-]C(=O)N=C1N2C[C@H](O)[C@H](O)[C@H](O)COP(=O)([O-])[O-].[H]O[H].[H]O[H].[H+]
Status: approved, chemically balanced.

Enzymes curated in Swiss-Prot (1 proteins, 1 organisms):
- Arabidopsis thaliana (Mouse-ear cress): CYP85A2, Cytochrome P450 85A2 (Q940V4; physiological direction left-to-right; experimental; PMID:11402205)

Literature: PMID:22170941

These participants make up RHEA:70119: 6alpha-hydroxy-28-norteasterone + reduced [NADPH--hemoprotein reductase] + O2 = 28-norteasterone + oxidized [NADPH--hemoprotein reductase] + 2 H2O + H(+)
Comment: RHEA:70119 part of RHEA:70111
